Equation: sn-glycerol 3-phosphate + NADP(+) = dihydroxyacetone phosphate + NADPH + H(+)
Left side:
- sn-glycerol 3-phosphate [sn-glycerol 3-phosphate(2−)]: CHEBI:57597; formula C3H7O6P, charge -2; SMILES O=P([O-])([O-])OC[C@H](O)CO
- NADP(+) [NADP(3−)]: CHEBI:58349; formula C21H25N7O17P3, charge -3; SMILES NC(=O)c1ccc[n+]([C@@H]2O[C@H](COP(=O)([O-])OP(=O)([O-])OC[C@H]3O[C@@H](n4cnc5c(N)ncnc54)[C@H](OP(=O)([O-])[O-])[C@@H]3O)[C@@H](O)[C@H]2O)c1
Right side:
- dihydroxyacetone phosphate [glycerone phosphate(2−)]: CHEBI:57642; formula C3H5O6P, charge -2; SMILES O=C(CO)COP(=O)([O-])[O-]
- NADPH [NADPH(4−)]: CHEBI:57783; formula C21H26N7O17P3, charge -4; SMILES NC(=O)C1=CN([C@@H]2O[C@H](COP(=O)([O-])OP(=O)([O-])OC[C@H]3O[C@@H](n4cnc5c(N)ncnc54)[C@H](OP(=O)([O-])[O-])[C@@H]3O)[C@@H](O)[C@H]2O)C=CC1
- H(+) [hydron]: CHEBI:15378; formula H, charge 1; SMILES [H+]
Reaction SMILES (left to right): O=P([O-])([O-])OC[C@H](O)CO.NC(=O)C1=CC=C[N+]([C@@H]2O[C@H](COP(=O)([O-])OP(=O)([O-])OC[C@H]3O[C@@H](N4C=NC5=C4N=CN=C5N)[C@H](OP(=O)([O-])[O-])[C@@H]3O)[C@@H](O)[C@H]2O)=C1>>O=C(CO)COP(=O)([O-])[O-].NC(=O)C1=CN([C@@H]2O[C@H](COP(=O)([O-])OP(=O)([O-])OC[C@H]3O[C@@H](N4C=NC5=C4N=CN=C5N)[C@H](OP(=O)([O-])[O-])[C@@H]3O)[C@@H](O)[C@H]2O)C=CC1.[H+]
Status: approved, chemically balanced.
Specific form of: sn-glycerol 3-phosphate + A = dihydroxyacetone phosphate + AH2 (RHEA:68972)

- Rhizobium etli (strain ATCC 51251 / DSM 11541 / JCM 21823 / NBRC 15573 / CFN 42): gpsA (Q2K3D8; physiological direction right-to-left; by sequence model)
- Rhizobium etli (strain CIAT 652): gpsA (B3PQA3; physiological direction right-to-left; by sequence model)
- Rhizobium johnstonii (strain DSM 114642 / LMG 32736 / 3841) (Rhizobium leguminosarum bv. viciae): gpsA (Q1MAQ9; physiological direction right-to-left; by sequence model)
- Rhizobium leguminosarum bv. trifolii (strain WSM2304): gpsA (B5ZTC4; physiological direction right-to-left; by sequence model)
- Rhizobium meliloti (strain 1021) (Ensifer meliloti) (Sinorhizobium meliloti): gpsA (Q9R9L6; physiological direction right-to-left; by sequence model)
- Rhodococcus jostii (strain RHA1): gpsA2 (Q0S2F8; physiological direction right-to-left; by sequence model); gpsA1 (Q0SE35; physiological direction right-to-left; by sequence model)
- Rhodopseudomonas palustris (strain ATCC BAA-98 / CGA009): gpsA (P61746; physiological direction right-to-left; by sequence model)
- Rhodopseudomonas palustris (strain BisA53): gpsA (Q07VK7; physiological direction right-to-left; by sequence model)
- Rhodopseudomonas palustris (strain BisB18): gpsA (Q21DB2; physiological direction right-to-left; by sequence model)
- Rhodopseudomonas palustris (strain BisB5): gpsA (Q13DY0; physiological direction right-to-left; by sequence model)
- Rhodopseudomonas palustris (strain HaA2): gpsA (Q2J3D3; physiological direction right-to-left; by sequence model)
- Rhodopseudomonas palustris (strain TIE-1): gpsA (B3Q866; physiological direction right-to-left; by sequence model)
- Rhodospirillum rubrum (strain ATCC 11170 / ATH 1.1.1 / DSM 467 / LMG 4362 / NCIMB 8255 / S1): gpsA (Q2RND0; physiological direction right-to-left; by sequence model)
- Rickettsia africae (strain ESF-5): gpsA (C3PNH2; physiological direction right-to-left; by sequence model)
- Rickettsia akari (strain Hartford): gpsA (A8GNH3; physiological direction right-to-left; by sequence model)
- Rickettsia bellii (strain OSU 85-389): gpsA (A8GUW7; physiological direction right-to-left; by sequence model)
- Rickettsia bellii (strain RML369-C): gpsA (Q1RH58; physiological direction right-to-left; by sequence model)
- Rickettsia conorii (strain ATCC VR-613 / Malish 7): gpsA (Q92I05; physiological direction right-to-left; by sequence model)
- Rickettsia felis (strain ATCC VR-1525 / URRWXCal2) (Rickettsia azadi): gpsA (Q4ULP5; physiological direction right-to-left; by sequence model)
- Rickettsia massiliae (strain Mtu5): gpsA (A8F1L7; physiological direction right-to-left; by sequence model)
- Rickettsia prowazekii (strain Madrid E): gpsA (Q9ZDA0; physiological direction right-to-left; by sequence model)
- Rickettsia rickettsii (strain Iowa): gpsA (B0BXL6; physiological direction right-to-left; by sequence model)
- Rickettsia rickettsii (strain Sheila Smith): gpsA (A8GS50; physiological direction right-to-left; by sequence model)
- Rickettsia typhi (strain ATCC VR-144 / Wilmington): gpsA (Q68WT6; physiological direction right-to-left; by sequence model)
- Roseobacter denitrificans (strain ATCC 33942 / OCh 114) (Erythrobacter sp. (strain OCh 114)) (Roseobacter denitrificans): gpsA (Q16CW4; physiological direction right-to-left; by sequence model)
- Ruegeria pomeroyi (strain ATCC 700808 / DSM 15171 / DSS-3) (Silicibacter pomeroyi): gpsA (Q5LLR6; physiological direction right-to-left; by sequence model)
- Ruegeria sp. (strain TM1040) (Silicibacter sp.): gpsA (Q1GCQ4; physiological direction right-to-left; by sequence model)
- Ruthia magnifica subsp. Calyptogena magnifica: gpsA (A1AXJ0; physiological direction right-to-left; by sequence model)
- Saccharophagus degradans (strain 2-40 / ATCC 43961 / DSM 17024): gpsA (Q21IX1; physiological direction right-to-left; by sequence model)
- Salinibacter ruber (strain DSM 13855 / M31): gpsA2 (Q2S2H6; physiological direction right-to-left; by sequence model); gpsA1 (Q2S2I4; physiological direction right-to-left; by sequence model)
- Salmonella agona (strain SL483): gpsA (B5EXB5; physiological direction right-to-left; by sequence model)
- Salmonella arizonae (strain ATCC BAA-731 / CDC346-86 / RSK2980): gpsA (A9MKR6; physiological direction right-to-left; by sequence model)
- Salmonella choleraesuis (strain SC-B67): gpsA (Q57ID3; physiological direction right-to-left; by sequence model)
- Salmonella dublin (strain CT_02021853): gpsA (B5FLH8; physiological direction right-to-left; by sequence model)
- Salmonella enteritidis PT4 (strain P125109): gpsA (B5R5D3; physiological direction right-to-left; by sequence model)
- Salmonella gallinarum (strain 287/91 / NCTC 13346): gpsA (B5RGH8; physiological direction right-to-left; by sequence model)
- Salmonella heidelberg (strain SL476): gpsA (B4T993; physiological direction right-to-left; by sequence model)
- Salmonella newport (strain SL254): gpsA (B4SXB1; physiological direction right-to-left; by sequence model)
- Salmonella paratyphi A (strain AKU_12601): gpsA (B5BHY3; physiological direction right-to-left; by sequence model)
- Salmonella paratyphi A (strain ATCC 9150 / SARB42): gpsA (Q5PBZ6; physiological direction right-to-left; by sequence model)
- Salmonella paratyphi B (strain ATCC BAA-1250 / SPB7): gpsA (A9MVK2; physiological direction right-to-left; by sequence model)
- Salmonella paratyphi C (strain RKS4594): gpsA (C0Q1U2; physiological direction right-to-left; by sequence model)
- Salmonella schwarzengrund (strain CVM19633): gpsA (B4TZV1; physiological direction right-to-left; by sequence model)
- Salmonella typhi: gpsA (P0A1P3; physiological direction right-to-left; by sequence model)
- Salmonella typhimurium (strain LT2 / SGSC1412 / ATCC 700720): gpsA (P0A1P2; physiological direction right-to-left; by sequence model)
- Serratia marcescens: gpsA (Q8KRM1; physiological direction right-to-left; by sequence model)
- Serratia proteamaculans (strain 568): gpsA (A8GLB8; physiological direction right-to-left; by sequence model)
- Shewanella amazonensis (strain ATCC BAA-1098 / SB2B): gpsA (A1S1L9; physiological direction right-to-left; by sequence model)
- Shewanella baltica (strain OS155 / ATCC BAA-1091): gpsA (A3DAM7; physiological direction right-to-left; by sequence model)
- Shewanella baltica (strain OS185): gpsA (A6WHD0; physiological direction right-to-left; by sequence model)
- Shewanella baltica (strain OS195): gpsA (A9KUC1; physiological direction right-to-left; by sequence model)
- Shewanella baltica (strain OS223): gpsA (B8E3F7; physiological direction right-to-left; by sequence model)
- Shewanella denitrificans (strain OS217 / ATCC BAA-1090 / DSM 15013): gpsA (Q12HV8; physiological direction right-to-left; by sequence model)
- Shewanella frigidimarina (strain NCIMB 400): gpsA (Q07VX1; physiological direction right-to-left; by sequence model)
- Shewanella halifaxensis (strain HAW-EB4): gpsA (B0TLE9; physiological direction right-to-left; by sequence model)
- Shewanella loihica (strain ATCC BAA-1088 / PV-4): gpsA (A3QJM1; physiological direction right-to-left; by sequence model)
- Shewanella oneidensis (strain ATCC 700550 / JCM 31522 / CIP 106686 / LMG 19005 / NCIMB 14063 / MR-1): gpsA (Q8EKN9; physiological direction right-to-left; by sequence model)
- Shewanella pealeana (strain ATCC 700345 / ANG-SQ1): gpsA (A8HAD7; physiological direction right-to-left; by sequence model)
- Shewanella piezotolerans (strain WP3 / JCM 13877): gpsA (B8CGT3; physiological direction right-to-left; by sequence model)
- Shewanella putrefaciens (strain CN-32 / ATCC BAA-453): gpsA (A4Y1E6; physiological direction right-to-left; by sequence model)
- Shewanella sediminis (strain HAW-EB3): gpsA (A8G1U6; physiological direction right-to-left; by sequence model)
- Shewanella sp. (strain ANA-3): gpsA (A0KR80; physiological direction right-to-left; by sequence model)
- Shewanella sp. (strain MR-4): gpsA (Q0HP88; physiological direction right-to-left; by sequence model)
- Shewanella sp. (strain MR-7): gpsA (Q0I0Q3; physiological direction right-to-left; by sequence model)
- Shewanella sp. (strain W3-18-1): gpsA (A1RQ92; physiological direction right-to-left; by sequence model)
- Shewanella woodyi (strain ATCC 51908 / MS32): gpsA (B1KQ10; physiological direction right-to-left; by sequence model)
- Shigella boydii serotype 18 (strain CDC 3083-94 / BS512): gpsA (B2U5C7; physiological direction right-to-left; by sequence model)
- Shigella boydii serotype 4 (strain Sb227): gpsA (Q31V13; physiological direction right-to-left; by sequence model)
- Shigella dysenteriae serotype 1 (strain Sd197): gpsA (Q329P6; physiological direction right-to-left; by sequence model)
- Shigella flexneri: gpsA (P0A6T0; physiological direction right-to-left; by sequence model)
- Shigella flexneri serotype 5b (strain 8401): gpsA (Q0SYD4; physiological direction right-to-left; by sequence model)
- Shigella sonnei (strain Ss046): gpsA (Q3YVX3; physiological direction right-to-left; by sequence model)
- Shouchella clausii (strain KSM-K16) (Alkalihalobacillus clausii): gpsA (Q5WGU2; physiological direction right-to-left; by sequence model)
- Sinorhizobium fredii (strain NBRC 101917 / NGR234): gpsA (C3MAF3; physiological direction right-to-left; by sequence model)
- Sodalis glossinidius (strain morsitans): gpsA (Q2NQW6; physiological direction right-to-left; by sequence model)
- Solidesulfovibrio magneticus (strain ATCC 700980 / DSM 13731 / RS-1) (Desulfovibrio magneticus): gpsA (C4XLT6; physiological direction right-to-left; by sequence model)
- Sphingopyxis alaskensis (strain DSM 13593 / LMG 18877 / RB2256) (Sphingomonas alaskensis): gpsA1 (Q1GP43; physiological direction right-to-left; by sequence model); gpsA2 (Q1GWP9; physiological direction right-to-left; by sequence model)
- Staphylococcus aureus (strain COL): gpsA (Q5HFU9; physiological direction right-to-left; by sequence model)
- Staphylococcus aureus (strain JH1): gpsA (A6U1U2; physiological direction right-to-left; by sequence model)
- Staphylococcus aureus (strain JH9): gpsA (A5IT02; physiological direction right-to-left; by sequence model)
- Staphylococcus aureus (strain MRSA252): gpsA (Q6GGT7; physiological direction right-to-left; by sequence model)
- Staphylococcus aureus (strain MSSA476): gpsA (Q6G989; physiological direction right-to-left; by sequence model)
- Staphylococcus aureus (strain MW2): gpsA (Q8NWM9; physiological direction right-to-left; by sequence model)
- Staphylococcus aureus (strain Mu3 / ATCC 700698): gpsA (A7X2I0; physiological direction right-to-left; by sequence model)
- Staphylococcus aureus (strain Mu50 / ATCC 700699): gpsA (P64190; physiological direction right-to-left; by sequence model)
- Staphylococcus aureus (strain N315): gpsA (P64191; physiological direction right-to-left; by sequence model)
- Staphylococcus aureus (strain NCTC 8325 / PS 47): gpsA (Q2FYG1; physiological direction right-to-left; by sequence model)
- Staphylococcus aureus (strain Newman): gpsA (A6QH23; physiological direction right-to-left; by sequence model)
- Staphylococcus aureus (strain USA300 / TCH1516): gpsA (A8Z453; physiological direction right-to-left; by sequence model)
- Staphylococcus aureus (strain USA300): gpsA (Q2FGW8; physiological direction right-to-left; by sequence model)
- Staphylococcus aureus (strain bovine RF122 / ET3-1): gpsA (Q2YY82; physiological direction right-to-left; by sequence model)
- Staphylococcus carnosus (strain TM300): gpsA (B9DNV8; physiological direction right-to-left; by sequence model)
- Staphylococcus epidermidis (strain ATCC 12228 / FDA PCI 1200): gpsA (Q8CP63; physiological direction right-to-left; by sequence model)
- Staphylococcus epidermidis (strain ATCC 35984 / DSM 28319 / BCRC 17069 / CCUG 31568 / BM 3577 / RP62A): gpsA (Q5HP71; physiological direction right-to-left; by sequence model)
- Staphylococcus haemolyticus (strain JCSC1435): gpsA (Q4L6H9; physiological direction right-to-left; by sequence model)
- Staphylococcus saprophyticus subsp. saprophyticus (strain ATCC 15305 / DSM 20229 / NCIMB 8711 / NCTC 7292 / S-41): gpsA (Q49XS8; physiological direction right-to-left; by sequence model)
- Stenotrophomonas maltophilia (strain K279a): gpsA (B2FHD8; physiological direction right-to-left; by sequence model)
- Stenotrophomonas maltophilia (strain R551-3): gpsA (B4SSF9; physiological direction right-to-left; by sequence model)
- Streptococcus agalactiae serotype III (strain NEM316): gpsA (Q8E6W6; physiological direction right-to-left; by sequence model)
- Streptococcus agalactiae serotype Ia (strain ATCC 27591 / A909 / CDC SS700): gpsA (Q3K2X7; physiological direction right-to-left; by sequence model)
- Streptococcus agalactiae serotype V (strain ATCC BAA-611 / 2603 V/R): gpsA (Q8E1E8; physiological direction right-to-left; by sequence model)
- Streptococcus equi subsp. equi (strain 4047): gpsA (C0M6I2; physiological direction right-to-left; by sequence model)
- Streptococcus equi subsp. zooepidemicus (strain H70): gpsA (C0MFI2; physiological direction right-to-left; by sequence model)
- Streptococcus equi subsp. zooepidemicus (strain MGCS10565): gpsA (B4U0Q8; physiological direction right-to-left; by sequence model)
- Streptococcus gordonii (strain Challis / ATCC 35105 / BCRC 15272 / CH1 / DL1 / V288): gpsA (A8AUM5; physiological direction right-to-left; by sequence model)
- Streptococcus mutans serotype c (strain ATCC 700610 / UA159): gpsA (Q93D83; physiological direction right-to-left; by sequence model)
- Streptococcus pneumoniae (strain 70585): gpsA (C1CAR8; physiological direction right-to-left; by sequence model)
- Streptococcus pneumoniae (strain ATCC 700669 / Spain 23F-1): gpsA (B8ZPL4; physiological direction right-to-left; by sequence model)
- Streptococcus pneumoniae (strain ATCC BAA-255 / R6): gpsA (Q8DN59; physiological direction right-to-left; by sequence model)
- Streptococcus pneumoniae (strain CGSP14): gpsA (B2IN10; physiological direction right-to-left; by sequence model)
- Streptococcus pneumoniae (strain Hungary19A-6): gpsA (B1I9F8; physiological direction right-to-left; by sequence model)
- Streptococcus pneumoniae (strain JJA): gpsA (C1CH20; physiological direction right-to-left; by sequence model)
- Streptococcus pneumoniae (strain P1031): gpsA (C1CN37; physiological direction right-to-left; by sequence model)
- Streptococcus pneumoniae (strain Taiwan19F-14): gpsA (C1CTZ5; physiological direction right-to-left; by sequence model)
- Streptococcus pneumoniae serotype 19F (strain G54): gpsA (B5E399; physiological direction right-to-left; by sequence model)
- Streptococcus pneumoniae serotype 2 (strain D39 / NCTC 7466): gpsA (Q04I82; physiological direction right-to-left; by sequence model)
- Streptococcus pneumoniae serotype 4 (strain ATCC BAA-334 / TIGR4): gpsA (Q97NF1; physiological direction right-to-left; by sequence model)
- Streptococcus pyogenes serotype M1: gpsA (P68887; physiological direction right-to-left; by sequence model)
- Streptococcus pyogenes serotype M12 (strain MGAS2096): gpsA (Q1JDQ0; physiological direction right-to-left; by sequence model)
- Streptococcus pyogenes serotype M12 (strain MGAS9429): gpsA (Q1JNL6; physiological direction right-to-left; by sequence model)
- Streptococcus pyogenes serotype M18 (strain MGAS8232): gpsA (P68889; physiological direction right-to-left; by sequence model)
- Streptococcus pyogenes serotype M2 (strain MGAS10270): gpsA (Q1JIR5; physiological direction right-to-left; by sequence model)
- Streptococcus pyogenes serotype M28 (strain MGAS6180): gpsA (Q48VF4; physiological direction right-to-left; by sequence model)
- Streptococcus pyogenes serotype M3 (strain ATCC BAA-595 / MGAS315): gpsA (P0DB22; physiological direction right-to-left; by sequence model)
- Streptococcus pyogenes serotype M3 (strain SSI-1): gpsA (P0DB23; physiological direction right-to-left; by sequence model)
- Streptococcus pyogenes serotype M4 (strain MGAS10750): gpsA (Q1J8M2; physiological direction right-to-left; by sequence model)
- Streptococcus pyogenes serotype M49 (strain NZ131): gpsA (B5XJM4; physiological direction right-to-left; by sequence model)
- Streptococcus pyogenes serotype M5 (strain Manfredo): gpsA (A2RCE5; physiological direction right-to-left; by sequence model)
- Streptococcus pyogenes serotype M6 (strain ATCC BAA-946 / MGAS10394): gpsA (Q5XE03; physiological direction right-to-left; by sequence model)
- Streptococcus sanguinis (strain SK36): gpsA (A3CQT0; physiological direction right-to-left; by sequence model)
- Streptococcus suis (strain 05ZYH33): gpsA (A4VY17; physiological direction right-to-left; by sequence model)
- Streptococcus suis (strain 98HAH33): gpsA (A4W4A9; physiological direction right-to-left; by sequence model)
- Streptococcus thermophilus (strain ATCC BAA-250 / LMG 18311): gpsA (Q5M2J1; physiological direction right-to-left; by sequence model)
- Streptococcus thermophilus (strain ATCC BAA-491 / LMD-9): gpsA (Q03IN5; physiological direction right-to-left; by sequence model)
- Streptococcus thermophilus (strain CNRZ 1066): gpsA (Q5LXY7; physiological direction right-to-left; by sequence model)
- Streptococcus uberis (strain ATCC BAA-854 / 0140J): gpsA (B9DVX9; physiological direction right-to-left; by sequence model)
- Streptomyces avermitilis (strain ATCC 31267 / DSM 46492 / JCM 5070 / NBRC 14893 / NCIMB 12804 / NRRL 8165 / MA-4680): gpsA (Q82JS4; physiological direction right-to-left; by sequence model)
- Streptomyces coelicolor (strain ATCC BAA-471 / A3(2) / M145): gpsA (Q9ZBS0; physiological direction right-to-left; by sequence model)
- Streptomyces griseus subsp. griseus (strain JCM 4626 / CBS 651.72 / NBRC 13350 / KCC S-0626 / ISP 5235): gpsA (B1VYZ6; physiological direction right-to-left; by sequence model)
- Sulfurihydrogenibium sp. (strain YO3AOP1): gpsA (B2V656; physiological direction right-to-left; by sequence model)
- Sulfurimonas denitrificans (strain ATCC 33889 / DSM 1251) (Thiomicrospira denitrificans (strain ATCC 33889 / DSM 1251)): gpsA (Q30QX3; physiological direction right-to-left; by sequence model)
- Symbiobacterium thermophilum (strain DSM 24528 / JCM 14929 / IAM 14863 / T): gpsA (Q67NS7; physiological direction right-to-left; by sequence model)
- Synechococcus elongatus (strain ATCC 33912 / PCC 7942 / FACHB-805) (Anacystis nidulans R2): gpsA (Q935Z2; physiological direction right-to-left; by sequence model)
- Synechococcus sp. (strain JA-2-3B'a(2-13)) (Cyanobacteria bacterium Yellowstone B-Prime): gpsA (Q2JPE4; physiological direction right-to-left; by sequence model)
- Synechococcus sp. (strain JA-3-3Ab) (Cyanobacteria bacterium Yellowstone A-Prime): gpsA (Q2JX02; physiological direction right-to-left; by sequence model)
- Synechococcus sp. (strain RCC307): gpsA (A5GTA8; physiological direction right-to-left; by sequence model)
- Synechocystis sp. (strain ATCC 27184 / PCC 6803 / Kazusa): gpsA (P73033; physiological direction right-to-left; by sequence model)
- Syntrophobacter fumaroxidans (strain DSM 10017 / MPOB): gpsA (A0LLR7; physiological direction right-to-left; by sequence model)
- Syntrophomonas wolfei subsp. wolfei (strain DSM 2245B / Goettingen): gpsA (Q0AXC3; physiological direction right-to-left; by sequence model)
- Syntrophotalea carbinolica (strain DSM 2380 / NBRC 103641 / GraBd1) (Pelobacter carbinolicus): gpsA (Q3A8M2; physiological direction right-to-left; by sequence model)
- Teredinibacter turnerae (strain ATCC 39867 / T7901): gpsA (C5BL79; physiological direction right-to-left; by sequence model)
- Thermoanaerobacter pseudethanolicus (strain ATCC 33223 / 39E) (Clostridium thermohydrosulfuricum): gpsA (B0K8N5; physiological direction right-to-left; by sequence model)
- Thermoanaerobacter sp. (strain X514): gpsA (B0K3E2; physiological direction right-to-left; by sequence model)
- Thermobifida fusca (strain YX): gpsA (Q47S98; physiological direction right-to-left; by sequence model)
- Thermosynechococcus vestitus (strain NIES-2133 / IAM M-273 / BP-1): gpsA (Q8DH49; physiological direction right-to-left; by sequence model)
- Thermotoga sp. (strain RQ2): gpsA (A0A0F6AK91; physiological direction right-to-left; by sequence model)
- Thermus thermophilus (strain ATCC 27634 / DSM 579 / HB8): gpsA (Q5SHJ0; physiological direction right-to-left; by sequence model)
- Thermus thermophilus (strain ATCC BAA-163 / DSM 7039 / HB27): gpsA (P61747; physiological direction right-to-left; by sequence model)
- Thioalkalivibrio sulfidiphilus (strain HL-EbGR7): gpsA (B8GR94; physiological direction right-to-left; by sequence model)
- Thiobacillus denitrificans (strain ATCC 25259 / T1): gpsA (Q3SG93; physiological direction right-to-left; by sequence model)
- Tolumonas auensis (strain DSM 9187 / NBRC 110442 / TA 4): gpsA (C4LA09; physiological direction right-to-left; by sequence model)
- Treponema denticola (strain ATCC 35405 / DSM 14222 / CIP 103919 / JCM 8153 / KCTC 15104): gpsA (P61748; physiological direction right-to-left; by sequence model)
- Treponema pallidum (strain DSM 117211 / Nichols): gpsA (O83973; physiological direction right-to-left; by sequence model)
- Treponema pallidum subsp. pallidum (strain SS14): gpsA (B2S4P6; physiological direction right-to-left; by sequence model)
- Trichlorobacter lovleyi (strain ATCC BAA-1151 / DSM 17278 / SZ) (Geobacter lovleyi): gpsA (B3E9A1; physiological direction right-to-left; by sequence model)
- Trichormus variabilis (strain ATCC 29413 / PCC 7937) (Anabaena variabilis): gpsA (Q3MDZ9; physiological direction right-to-left; by sequence model)
- Tropheryma whipplei (strain TW08/27) (Whipple's bacillus): gpsA (Q83I37; physiological direction right-to-left; by sequence model)
- Tropheryma whipplei (strain Twist) (Whipple's bacillus): gpsA (Q83G27; physiological direction right-to-left; by sequence model)
- Variovorax paradoxus (strain S110): gpsA (C5CWV5; physiological direction right-to-left; by sequence model)
- Verminephrobacter eiseniae (strain EF01-2): gpsA (A1WDX8; physiological direction right-to-left; by sequence model)
- Vesicomyosocius okutanii subsp. Calyptogena okutanii (strain HA): gpsA (A5CVT6; physiological direction right-to-left; by sequence model)
- Vibrio campbellii (strain ATCC BAA-1116): gpsA (A7MX60; physiological direction right-to-left; by sequence model)
- Vibrio cholerae serotype O1 (strain ATCC 39315 / El Tor Inaba N16961): gpsA (Q9KNT0; physiological direction right-to-left; by sequence model)
- Vibrio cholerae serotype O1 (strain ATCC 39541 / Classical Ogawa 395 / O395): gpsA (A5F502; physiological direction right-to-left; by sequence model)
- Vibrio cholerae serotype O1 (strain M66-2): gpsA (C3LRW2; physiological direction right-to-left; by sequence model)
- Vibrio parahaemolyticus serotype O3:K6 (strain RIMD 2210633): gpsA (Q87KZ2; physiological direction right-to-left; by sequence model)
- Vibrio vulnificus (strain CMCP6): gpsA (Q8DCW4; physiological direction right-to-left; by sequence model)
- Vibrio vulnificus (strain YJ016): gpsA (Q7MGY7; physiological direction right-to-left; by sequence model)
- Wigglesworthia glossinidia brevipalpis: gpsA (Q8D216; physiological direction right-to-left; by sequence model)
- Wolbachia pipientis subsp. Culex pipiens (strain wPip): gpsA (B3CLC5; physiological direction right-to-left; by sequence model)
- Wolbachia pipientis wMel: gpsA (P61749; physiological direction right-to-left; by sequence model)
- Wolbachia sp. subsp. Brugia malayi (strain TRS): gpsA (Q5GS39; physiological direction right-to-left; by sequence model)
- Wolbachia sp. subsp. Drosophila simulans (strain wRi): gpsA (C0R3K2; physiological direction right-to-left; by sequence model)
- Wolinella succinogenes (strain ATCC 29543 / DSM 1740 / CCUG 13145 / JCM 31913 / LMG 7466 / NCTC 11488 / FDC 602W) (Vibrio succinogenes): gpsA (Q7M7Y3; physiological direction right-to-left; by sequence model)
- Xanthomonas campestris pv. campestris (strain 8004): gpsA (Q4V072; physiological direction right-to-left; by sequence model)
- Xanthomonas campestris pv. campestris (strain ATCC 33913 / DSM 3586 / NCPPB 528 / LMG 568 / P 25): gpsA (Q8PDY0; physiological direction right-to-left; by sequence model)
- Xanthomonas campestris pv. campestris (strain B100): gpsA (B0RLW9; physiological direction right-to-left; by sequence model)
- Xanthomonas citri pv. citri (strain 306): gpsA (Q8PQU9; physiological direction right-to-left; by sequence model)
- Xanthomonas euvesicatoria pv. vesicatoria (strain 85-10) (Xanthomonas campestris pv. vesicatoria): gpsA (Q3BZ75; physiological direction right-to-left; by sequence model)
- Xanthomonas oryzae pv. oryzae (strain KACC10331 / KXO85): gpsA (Q5GV21; physiological direction right-to-left; by sequence model)
- Xanthomonas oryzae pv. oryzae (strain MAFF 311018): gpsA (Q2NYA5; physiological direction right-to-left; by sequence model)
- Xylella fastidiosa (strain 9a5c): gpsA (Q9PCH7; physiological direction right-to-left; by sequence model)
- Xylella fastidiosa (strain M12): gpsA (B0U2T8; physiological direction right-to-left; by sequence model)
- Xylella fastidiosa (strain M23): gpsA (B2I5B4; physiological direction right-to-left; by sequence model)
- Xylella fastidiosa (strain Temecula1 / ATCC 700964): gpsA (Q87CK3; physiological direction right-to-left; by sequence model)
- Yersinia enterocolitica serotype O:8 / biotype 1B (strain NCTC 13174 / 8081): gpsA (A1JHY5; physiological direction right-to-left; by sequence model)
- Yersinia pestis: gpsA (Q8ZJM6; physiological direction right-to-left; by sequence model)
- Yersinia pestis (strain Pestoides F): gpsA (A4TSB8; physiological direction right-to-left; by sequence model)
- Yersinia pestis bv. Antiqua (strain Angola): gpsA (A9R691; physiological direction right-to-left; by sequence model)
- Yersinia pestis bv. Antiqua (strain Antiqua): gpsA (Q1C286; physiological direction right-to-left; by sequence model)
- Yersinia pestis bv. Antiqua (strain Nepal516): gpsA (Q1CD21; physiological direction right-to-left; by sequence model)
- Yersinia pseudotuberculosis serotype I (strain IP32953): gpsA (Q66GB8; physiological direction right-to-left; by sequence model)
- Yersinia pseudotuberculosis serotype IB (strain PB1/+): gpsA (B2JYQ1; physiological direction right-to-left; by sequence model)
- Yersinia pseudotuberculosis serotype O:1b (strain IP 31758): gpsA (A7FCV2; physiological direction right-to-left; by sequence model)
- Yersinia pseudotuberculosis serotype O:3 (strain YPIII): gpsA (B1JQV5; physiological direction right-to-left; by sequence model)
- Zymomonas mobilis subsp. mobilis (strain ATCC 31821 / ZM4 / CP4): gpsA (Q5NL81; physiological direction right-to-left; by sequence model)

Literature: PMID:15557260, PMID:6767719, PMID:355254, PMID:4389388, PMID:28326

Enzyme classification: EC 1.1.1.94, glycerol-3-phosphate dehydrogenase [NAD(P)(+)]
Gene Ontology function: GO:0141153 glycerol-3-phosphate dehydrogenase (NADP+) activity
Cross-references: EcoCyc GLYC3PDEHYDROGBIOSYN-RXN; MetaCyc GLYC3PDEHYDROGBIOSYN-RXN; KEGG R00844
Rhea entry RHEA:11096. (part 3 of 3)
